# SEPSECS
Organism: Homo sapiens
Identifier: Q9HD40
Protein name: O-phosphoseryl-tRNA(Sec) selenium transferase

Regulation collected from pathway and interaction resources:
- AR (Androgen receptor) regulates transcription of SEPSECS [HTRIdb; PMID 20610535]
- FOXP3 (Forkhead box protein P3) regulates transcription of SEPSECS [HTRIdb; PMID 20554955]

Intercellular roles and location: intracellular, transmembrane